RHEA:58552: 17-dehydrostemmadenine + H2O = (16R)-deshydroxymethyl-stemmadenine + formate

Left side:
- 17-dehydrostemmadenine [methyl (1S,2S,16E)-16-ethylidene-2-formyl-4,14-diazatetracyclo[12.2.2.03,11.05,10]octadeca-3(11),5(10),6,8-tetraene-2-carboxylate]: CHEBI:142667; formula C21H24N2O3, charge 0; SMILES C/C=C1/CN2CCc3c([nH]c4ccccc34)[C@@](C=O)(C(=O)OC)[C@H]1CC2
- H2O [water]: CHEBI:15377; formula H2O, charge 0; SMILES O
Right side:
- (16R)-deshydroxymethyl-stemmadenine [(16R)-deshydroxymethyl-stemmadenine(1+)]: CHEBI:142670; formula C20H25N2O2, charge 1; SMILES C/C=C1/C[NH+]2CCc3c([nH]c4ccccc34)[C@H](C(=O)OC)[C@H]1CC2
- formate: CHEBI:15740; formula CHO2, charge -1; SMILES O=C[O-]
Reaction SMILES (left to right): [H][C@@]12CCN(CC/C3=C(\NC4=C3C=CC=C4)[C@@]1(C=O)C(=O)OC)C/C2=C/C.[H]O[H]>>[H][C@@]12CC[NH+](CC/C3=C(\NC4=C3C=CC=C4)[C@@H]1C(=O)OC)C/C2=C/C.[H]C(=O)[O-]
Status: approved, chemically balanced.
Comment: RHEA:58552 part of RHEA:58528 This reaction can occur spontaneously.

Literature: PMID:29511102
